dnmt3bb.1 (ZFIN:ZDB-GENE-050314-1)
Organism: Danio rerio
Type: Gene Ontology causal activity model

Annotated activities:
- dnmt3bb.1 acts causally upstream of or within hematopoietic stem cell homeostasis [mutant phenotype: PMID 26814702]
- dnmt3bb.1 acts causally upstream of or within negative regulation of gene expression via chromosomal CpG island methylation [mutant phenotype: PMID 26814702]
- dnmt3bb.1 acts causally upstream of or within regulation of hematopoietic stem cell differentiation [mutant phenotype: PMID 26814702]
- dnmt3bb.1 acts causally upstream of or within determination of left/right symmetry [mutant phenotype: PMID 28882847]